Themis (thymocyte selection associated)
Mus musculus, PhosphoSitePlus regulatory sites

Protein type: Cell development/differentiation
UniProt: Q8BGW0

Modified sites with a known effect (2):
- Y542 phosphorylation: EEITEEQyYMMRRYE | process: cell differentiation, induced | note: thymocyte development | PMID 23460737
- Y543 phosphorylation: EITEEQYyMMRRYES | process: cell differentiation, induced | note: thymocyte development | PMID 23460737
